YJL213W (SGD:S000003749)
GO-CAM causal activity model. Organism: Saccharomyces cerevisiae S288C.

Annotated activities:
- YJL213W has zinc ion binding [automatically integrated combinatorial: PMID 30358795]